A KEGG ortholog group

[Pathways]
Staphylococcus aureus infection (map05150)

Name of this ortholog: staphylococcal complement inhibitor
KEGG ortholog K14199
Symbol: scn, scin

[References]
Rooijakkers SH et al. Immune evasion by a staphylococcal complement inhibitor that acts on C3 convertases. Nat Immunol 6:920-7 (2005) doi:10.1038/ni1235
Rooijakkers SH et al. Structural and functional implications of the alternative complement pathway C3 convertase stabilized by a staphylococcal inhibitor. Nat Immunol 10:721-7 (2009) doi:10.1038/ni.1756
